replication fork protection complex subunit TIPIN/Csm3/Swi3
KEGG ortholog K10998
Symbol: TIPIN, CSM3, SWI3

## Functional classification
  KEGG Orthology (KO) > Brite Hierarchies > Protein families: genetic information processing > Chromosome and associated proteins
  KEGG Orthology (KO) > Brite Hierarchies > Protein families: genetic information processing > DNA repair and recombination proteins
  Chromosome and associated proteins > Eukaryotic type > Sister chromatid cohesion proteins > Fork protection complex
  DNA repair and recombination proteins > Eukaryotic type > Check point factors > FPC (fork protection complex)

## Genes in model organisms
  Homo sapiens (human): TIPIN
  Mus musculus (house mouse): Tipin
  Drosophila melanogaster (fruit fly): CG10336
  Caenorhabditis elegans (nematode): tipn-1
  Saccharomyces cerevisiae (budding yeast): CSM3
  Arabidopsis thaliana (thale cress): AT3G02820
  Rattus norvegicus (rat): Tipinl1, 120094818, Tipin
  Danio rerio (zebrafish): tipin
  Schizosaccharomyces pombe (fission yeast): swi3
  Oryza sativa japonica (Japanese rice): 4330814

## References
  Chou DM and Elledge SJ. Tipin and Timeless form a mutually protective complex required for genotoxic stress resistance and checkpoint function. Proc Natl Acad Sci U S A 103:18143-7 (2006) doi:10.1073/pnas.0609251103
  Nedelcheva MN et al. Uncoupling of unwinding from DNA synthesis implies regulation of MCM helicase by Tof1/Mrc1/Csm3 checkpoint complex. J Mol Biol 347:509-21 (2005) doi:10.1016/j.jmb.2005.01.041
  Lee BS et al. Biochemical interactions between proteins and mat1 cis-acting sequences required for imprinting in fission yeast. Mol Cell Biol 24:9813-22 (2004) doi:10.1128/MCB.24.22.9813-9822.2004
